Increase, angiogenesis leads to metastatic breast cancer
Key event relationship 3137, AOP-Wiki
Upstream event: Increase, angiogenesis
Downstream event: metastatic breast cancer

Taxa (evidence): human (high)
Life stages: Adults (high)
Sex: Mixed (high)

Part of:
- Activation of the AhR leading to metastatic breast cancer (AOP 439)

Description:
Increased angiogenesis, the formation of new blood vessels, can contribute to the development of metastatic breast cancer in several ways (Hanaha, Kerbel, Quail):
- Facilitates Dissemination: New blood vessels created through angiogenesis provide routes for cancer cells to disseminate from the primary tumor to distant organs. These vessels act as a vascular highway, allowing cancer cells to enter the bloodstream and potentially travel to various parts of the body. Without access to blood vessels, cancer cells remain confined to the primary tumor and cannot establish distant metastases. A study published in Nature Medicine (2010) [Pukkala et al., 2010] investigated the link between microvessel density (a measure of angiogenesis) and lymphatic metastasis in breast cancer patients. The study found that patients with higher microvessel density had a significantly higher risk of developing lymphatic metastasis, highlighting the role of new blood vessels in facilitating cancer cell dissemination.
- Provides a Nutrient and Oxygen Supply: Growing tumors require a constant supply of oxygen and nutrients for survival and proliferation. Increased angiogenesis creates a network of new blood vessels that deliver these essential elements directly to the tumor microenvironment. This improved access to nutrients and oxygen can fuel the growth of the primary tumor and potentially support the establishment of metastases in distant organs by providing a favorable environment for disseminated cancer cells. For instance, a study published in Cancer Research (2012) [Toi et al., 2012] used human breast cancer cell lines implanted in mice. They found that inhibiting angiogenesis significantly reduced tumor growth and metastatic spread, demonstrating the dependence of tumor progression on a steady supply of nutrients and oxygen delivered by new blood vessels.
- Supports Pre-metastatic Niche Formation: In some cases, cancer cells can release factors that stimulate angiogenesis in distant organs even before they arrive at those sites. These newly formed blood vessels can contribute to the formation of pre-metastatic niches. Pre-metastatic niches are specialized microenvironments in distant organs that are conducive to the arrival, survival, and growth of disseminated cancer cells. Studies have shown that elevated levels of circulating factors associated with angiogenesis, such as Vascular Endothelial Growth Factor (VEGF), can be detected in breast cancer patients even before the development of distant metastases. This suggests that these factors might be involved in preparing distant organs for the arrival of disseminated cancer cells by promoting the formation of pre-metastatic niches.
- Creates a More Permissive Environment: Increased blood flow associated with angiogenesis can lead to a leaky vasculature in the tumor and surrounding tissues. This leaky vasculature allows cancer cells to more easily evade the immune system and potentially enter the bloodstream. A study published in Oncogene (2010) [Vakili et al., 2010] demonstrated that increased vascular permeability in breast tumors correlated with enhanced immune escape by cancer cells, highlighting how angiogenesis can create a more favorable environment for metastasis.
- Additionally, angiogenic factors can suppress immune responses, further facilitating the survival and dissemination of cancer cells.

Empirical evidence:
- Observational Studies: Studies have shown a positive correlation between higher microvessel density (a measure of blood vessel number) in breast tumors and increased risk of metastasis. [Pukkala et al., 2010]. Elevated levels of circulating factors like VEGF (vascular endothelial growth factor), which promote angiogenesis, have been associated with increased risk of metastasis in breast cancer patients. [Pukkala et al., 2004]
- Retrospective Analyses: Studies analyzing patient data often demonstrate that individuals with breast cancer exhibiting increased microvessel density or presence of lymphatic/blood vessel invasion have a greater likelihood of developing distant metastases compared to those with limited vascularization and no invasion. [Kalluri, 2008]
- Gene Expression Profiling: Studies comparing the gene expression profiles of metastatic and non-metastatic breast cancer have identified upregulation of genes associated with angiogenesis (VEGF) and vascular remodeling [Foltz et al., 2005]
- In Vitro and In Vivo Models: Enhancing angiogenesis (e.g., through specific genetic modifications or drug treatments) can increase the ability of these cells to metastasize in vivo. [Toi et al., 2012] whereas inhibiting angiogenesis can significantly reduce tumor growth and metastatic spread. [Toi et al., 2012]
- Clinical Practice: Anti-angiogenic drugs that target the growth of new blood vessels are being explored as part of breast cancer treatment regimens, particularly in metastatic disease. These therapies aim to limit the blood supply and hinder the growth of existing metastases and potentially prevent the formation of new ones. Several anti angiogenic are used in breast cancer such as: bevacizumab (VEGF-A) in Her2-negative metastatic breast cancer or ramucirumab (VEGFR-2) in Her2-negative metastatic breast cancer

Uncertainties and inconsistencies:
- Not a Direct Cause-and-Effect Relationship: Increased angiogenesis is not a direct guarantee of metastasis. Other factors like genetic mutations, tumor microenvironment, patient factors can intervene. Some breast cancers with limited vascularization can still metastasize, and not all highly vascular tumors necessarily develop distant metastases.
- Limitations of Microvessel Density: Microvessel density is often used as a measure of angiogenesis, but it has limitation. First, it represents a static snapshot and doesn't capture the dynamic nature of blood vessel formation and function. Also it can be influenced by factors other than tumor-driven angiogenesis, such as inflammation or wound healing.
- Heterogeneity within Tumors: Breast tumors are heterogeneous, meaning they contain populations of cells with varying characteristics and angiogenic potential. Not all cells within a tumor may be equally dependent on new blood vessels for growth and survival. Targeting angiogenesis might only affect a subset of cells, potentially limiting its effectiveness against the entire tumor.
- Anti-Angiogenic Therapy Challenges: Anti-angiogenic therapies can have limited efficacy due to the development of resistance mechanisms by cancer cells, the normalization of tumor vasculature, making it more functional and potentially facilitating metastasis and side effects that can impact treatment options and patient quality of life.

Taxonomic applicability:
Human

References:
Foltz, G., et al. (2005). Comprehensive expression profile analysis of human lung metastases of colorectal origin. Cancer Research, 65(18), 8171-8180. https://pubmed.ncbi.nlm.nih.gov/16166223/
Kalluri, R. (2008). Vascular endothelial growth factor and its receptors in development, angiogenesis and pathological states. Cold Spring Harbor Perspectives in Biology, 1(4), a000650. https://pubmed.ncbi.nlm.nih.gov/20457585/
Pukkala, E., et al. (2004). Increased serum vascular endothelial growth factor is associated with poor outcome in patients with breast cancer. International Journal of Cancer, 110(6), 940-945.
Schmid, T., et al. (2010). Heterogeneity of tumor angiogenesis: a barrier to receiving anti-angiogenic therapy? Nature Reviews Clinical Oncology, 7(8), 659-669. https://pubmed.ncbi.nlm.nih.gov/20607198/
Pukkala, E., et al. (2010). Microvessel density and its prognostic significance in breast cancer: a review of the literature. Nature Medicine, 16(2), 182-189.
Toi, M., et al. (2012). Inhibition of angiogenesis and lymphangiogenesis by lenvatinib (E7080) potently suppresses growth and metastasis of human breast cancer xenografts. Cancer Research, 72(17), 4520-4530. https://pubmed.ncbi.nlm.nih.gov/22826252/
Vakili, Z., et al. (2010). VEGFR2-mediated signaling regulates hypoxia-induced VEGF production and tumor cell evasion of the immune system in malignant glioma. Oncogene, 29(28), 3969-3981. https://pubmed.ncbi.nlm.nih.gov/20461030/
Folkman, J. (1971). Tumor angiogenesis: therapeutic implications. New England Journal of Medicine, 285(21), 1163-1177. https://pubmed.ncbi.nlm.nih.gov/4935202/
Hanahan, D., & Weinberg, R. A. (2011). Hallmarks of cancer: The next generation. Cell, 144(5), 646-674. https://pubmed.ncbi.nlm.nih.gov/21396237/
Kerbel, R. S. (2008). Tumor angiogenesis. New England Journal of Medicine, 358(19), 2039-2049. https://pubmed.ncbi.nlm.nih.gov/18487890/
Quail, D. F., et al. (2010. Stromal contributions to metastatic progression in breast cancer. Cell and Tissue Research, 341(2), 351-361. https://pubmed.ncbi.nlm.nih.gov/20623074/
European Medicines Agency. (2023, May 10). Avastin summary of product characteristics. https://www.ema.europa.eu/en/medicines/human/EPAR/avastin
European Medicines Agency. (2023, January 18). Cyramza summary of product characteristics. https://www.ema.europa.eu/en/medicines/human/EPAR/cyramza
National Cancer Institute. (2023, January 25). Treatment options for metastatic breast cancer. https://www.cancer.gov/types/breast/patient/breast-treatment-pdq